Protein lipoylation via endogenous pathway in Syntrophotalea carbinolica (strain DSM 2380 / NBRC 103641 / GraBd1) (Pelobacter carbinolicus)

Class: Protein modification

Sub-pathway: protein N(6)-(lipoyl)lysine from octanoyl-[acyl-carrier-protein]
Step 1 of 2: Octanoyltransferase, gene lipB (Pcar_0350), UniProt Q3A7N4, EC 2.3.1.181
  octanoyl-[ACP] + L-lysyl-[protein] = N(6)-octanoyl-L-lysyl-[protein] + holo-[ACP] + H(+) [RHEA:17665]
  Location: Cytoplasm
  Function: Catalyzes the transfer of endogenously produced octanoic acid from octanoyl-acyl-carrier-protein onto the lipoyl domains of lipoate-dependent enzymes. Lipoyl-ACP can also act as a substrate although octanoyl-ACP is likely to be the physiological substrate.
  Evidence for the pathway: by sequence model
Step 2 of 2: Lipoyl synthase, gene lipA (Pcar_0346), UniProt Q57390, EC 2.8.1.8
  [[Fe-S] cluster scaffold protein carrying a second [4Fe-4S](2+) cluster] + N(6)-octanoyl-L-lysyl-[protein] + 2 oxidized [2Fe-2S]-[ferredoxin] + 2 S-adenosyl-L-methionine + 4 H(+) = [[Fe-S] cluster scaffold protein] + N(6)-[(R)-dihydrolipoyl]-L-lysyl-[protein] + 4 Fe(3+) + 2 hydrogen sulfide + 2 5'-deoxyadenosine + 2 L-methionine + 2 reduced [2Fe-2S]-[ferredoxin] [RHEA:16585]
  Cofactors: [4Fe-4S] cluster
  Location: Cytoplasm
  Function: Catalyzes the radical-mediated insertion of two sulfur atoms into the C-6 and C-8 positions of the octanoyl moiety bound to the lipoyl domains of lipoate-dependent enzymes, thereby converting the octanoylated domains into lipoylated derivatives.
  Evidence for the pathway: by sequence model
